Possible Homo sapiens genes, matched automatically to the figure's text: NDUFA11, NDUFB1, AK5, NMT1

Caption: Antihyperglycemic effects of metformin are implemented through inhibition of complex I of mitochondrial electron transport chain and activation of AMP kinase. The proteins associated with the AMPK pathway are denoted with blue frames. Green vertical arrows indicate a decrease or an increase in the amount of metabolite or enzyme activity; blunt red arrows indicate inhibition; black arrows indicate membrane transport or a functional connectivity; the complexes of the electron transport chain embedded in the inner mitochondrial membrane are labeled with roman numerals (I through V); NDUFA11, NADH:ubiquinone oxidoreductase subunit A11; NDUFB1, NADH:ubiquinone oxidoreductase subunit B1; AK5, adenylate kinase 5; AMPK, AMP-activated protein kinase; NMT1, N-myristoyltransferase 1; and OCT1, organic cation/carnitine transporter 1
Paper: Novel regulatory SNPs that can be activated
due to metformin treatment may orchestrate
liver gluconeogenesis and add to the variability
in AMPK-dependent mechanisms of metformin response. E.E. Korbolina, et al. Vavilovskii Zhurnal Genet Selektsii. 2026 Apr;30(2). PMC13149936, F1
Pathway figure: Novel regulatory SNPs that can be activated due to metformin treatment may orchestrate liver gluconeogenesis and add to the variability in AMPK-dependent mechanisms of metformin response
